Relations of Homo sapiens ADA in Recon X, through Pathway Commons
The pairs below are inferred automatically from reactions and complexes. Any citations are for those, not for the pair itself.

ADA catalyses a step that follows the step catalysed by AHCY [PMID 2596825, 6947796, 12381379, 12590576, 15016824, 18769049]; AHCYL2 [PMID 6947796, 12381379, 15016824]; FASN [PMID 1550832, 8438778, 12381379, 15016824]; NT5C2 [PMID 280136, 2159925, 6947796, 8450671, 11133996, 12381379 and 2 more]; PNP [PMID 6087295, 9305963, 12381379, 15016824]; SLC28A2 [PMID 280136, 9647364, 12381379, 12499231, 12856181, 15016824 and 4 more]; SLC28A3 [PMID 280136, 9647364, 12381379, 12499231, 12856181, 15016824 and 4 more]; SLC29A1 [PMID 9396714, 10722669, 11179696, 12381379, 12838422, 14607828 and 5 more]; SLC29A2 [PMID 9396714, 10722669, 12381379, 12838422, 15016824, 16221767 and 1 more]; SLC29A3 [PMID 2925670, 12381379, 12838422, 15016824, 15701636].
ADA catalyses a step that precedes the step catalysed by AKR1A1 [PMID 12009299, 12381379, 12669231, 15016824]; AKR1B1 [PMID 12009299, 12381379, 12669231, 15016824]; CTPS1 [PMID 12381379, 15016824]; DCTD [PMID 7642519, 7685356, 12381379, 15016824]; FASN [PMID 1550832, 8438778, 12381379, 15016824]; GLUL [PMID 280136, 3182793, 6947796, 8551033, 9359847, 12381379 and 4 more]; HIBCH [PMID 3888072, 12381379, 15016824]; LGSN [PMID 12381379, 15016824]; PNP [PMID 114517, 1384322, 2104852, 3029074, 3182793, 6087295 and 7 more]; PNPO [PMID 6380540, 12381379, 15016824]; RHBG [PMID 1417776, 8595899, 10444453, 11024028, 12381379, 12920597 and 3 more]; RPIA [PMID 6403048, 12072962, 12381379, 15016824, 15795708, 17006978]; SLC12A1 [PMID 7629105, 8640224, 10617769, 12381379, 12657561, 12739168 and 1 more]; SLC12A4 [PMID 8663127, 10187864, 10347194, 10600773, 12381379, 12657561 and 2 more]; SLC12A6 [PMID 8663127, 10187864, 10347194, 10600773, 12381379, 12657561 and 2 more]; SLC12A7 [PMID 8663127, 10187864, 10347194, 10600773, 12381379, 12657561 and 2 more]; SLC24A2 [PMID 9478004, 10484410, 10662833, 11294880, 12379639, 12381379 and 2 more]; SLC28A2 [PMID 12381379, 12856181, 15016824]; SLC28A3 [PMID 12381379, 12856181, 15016824]; SLC29A1 [PMID 10722669, 12381379, 12838422, 14607828, 15016824]; SLC29A2 [PMID 10722669, 12381379, 12838422, 15016824]; SLC29A3 [PMID 2925670, 12381379, 12838422, 15016824, 15701636]; SLC9A1 [PMID 2536298, 2581505, 7631746, 8199403, 8595899, 10444453 and 3 more]; SLC9A2 [PMID 2536298, 2581505, 7631746, 8199403, 8595899, 10444453 and 3 more]; SLC9A3 [PMID 2536298, 2581505, 7631746, 8199403, 8595899, 10444453 and 3 more].
ADA controls consumption of 2'-deoxyadenosine [PMID 2166947, 2783588, 3182793, 6947796, 12381379, 15016824]; adenosine [PMID 2166947, 2783588, 3182793, 6947796, 12381379, 15016824 and 2 more].
ADA controls production of 2'-deoxyinosine [PMID 3182793, 6947796, 12381379, 15016824]; ammonium [PMID 280136, 3182793, 6947796, 12381379, 12499231, 15016824]; inosine [PMID 3182793, 6947796, 12381379, 15016824, 16221767].